Glycan: V4Fuc,III3Fuc-Lc6-Cer
KEGG glycan G01154
Also called: (Gal)3 (Glc)1 (GlcNAc)2 (LFuc)2 (Cer)1

Properties:
  Mass: 1347.2 (Cer)
  Composition: (Gal)3 (Glc)1 (GlcNAc)2 (LFuc)2 (Cer)1

Classification:
  Glycan epitopes [br08111.html]
  Cancer-associated carbohydrates [br08441.html] > Glycosphingolipid

Cross-references:
  CCSD
  GlyTouCan: G05561CF
  JCGGDB: JCGG-STR012483
  GlycoEpitope: EP0007 EP0091
